side-II
Organism: Drosophila melanogaster

Receptors in cell-cell communication lists:
- beat-VI: listed by FlyPhoneDB2; high rank; annotation